nimesulide
Oryctolagus cuniculus, Comparative Toxicogenomics Database, MeSH C012655

Nimesulide results in increased activity of protein:
- EDN1 (PMID 16612843)
